Phenacemide (JAN/INN)
KEGG drug D00504
Also called: Phenurone (TN)

[Properties]
* Formula: C9H10N2O2
* Exact mass: 178.0742
* Mol weight: 178.19

[Efficacy]
* Anticonvulsant

[Classification]
* Anatomical Therapeutic Chemical (ATC) classification > N NERVOUS SYSTEM > N03 ANTIEPILEPTICS > N03A ANTIEPILEPTICS > N03AX Other antiepileptics > N03AX07 Phenacemide

[Comment]
* Phenylacetylurea derivative
* Same as: C07428
* ATC code: N03AX07

[Cross-references]
* CAS: 63-98-9
* PubChem: 7847570
* ChEBI: 8049
* LigandBox: D00504
* NIKKAJI: J4.831C
